7,8-dihydroneopterin triphosphate biosynthesis in Campylobacter jejuni (strain RM1221)

Class: Cofactor biosynthesis

Sub-pathway: 7,8-dihydroneopterin triphosphate from GTP
Step 1 of 1: GTP cyclohydrolase 1, gene folE (CJE0187), UniProt Q5HWX4, EC 3.5.4.16
  GTP + H2O = 7,8-dihydroneopterin 3'-triphosphate + formate + H(+) [RHEA:17473]
  Evidence for the pathway: by sequence model
